Organism: Homo sapiens
Category: Drug Action

Compounds and other labels in the diagram:
Liotrix

Pathway: Liotrix Drug Metabolism Action Pathway (PW145454)